Category: Neuropeptide FF receptors
Organism: Homo sapiens
Source: HGNC, mainclass

Members (2):
- NPFFR1, NPFFR2